# IdeR regulon

Organism: Dorea longicatena DSM 13814
Source: RegPrecise 3
Regulator type: Transcription factor
Regulation mode: repressor
Size: 12 genes in 4 operons
Method: comparative genomics reconstruction; positions are relative to the first gene's start codon

Regulated operons:
- DORLON_00346-feoA-feoB-DORLON_00349-DORLON_00350-DORLON_00351-DORLON_00352-DORLON_00353-COG2217. Site: AACGTTAGCATATACTAACTAT at -120 (score 6.7). Genes: DORLON_00346: hypothetical protein; feoA (DORLON_00347): Ferrous iron transport protein A; feoB (DORLON_00348): Ferrous iron transport protein B; DORLON_00349: hypothetical protein; DORLON_00350: hypothetical protein; DORLON_00351: hypothetical protein; DORLON_00352: hypothetical protein; DORLON_00353: hypothetical protein; COG2217 (DORLON_00354): Cation transporting ATPase.
- ideR. Site: ATAGTTAGTATATGCTAACGTT at -156 (score 6.3). Genes: ideR (DORLON_00345): Predicted iron-dependent repressor, DtxR family.
- eno. Sites: AAAGATATGATATGCTGACGAT at -108 (score 4.4); ATAGTTAGAATAATCTAACTAT at -88 (score 6.4). Genes: eno (DORLON_00359): Enolase (EC 4.2.1.11).
- PF10087. Site: TTAGTTAGATAAAGCTAACTAA at -48 (score 4.9). Genes: PF10087 (DORLON_00403): Uncharacterized protein conserved in bacteria.

Biological process: Iron homeostasis
Effector: Iron ion, (Fe2+)
Regulator family: DtxR
Regulator locus tag: DORLON_00345
Regulog: IdeR - Clostridia-3
